methacrylaldehyde (part 22 of 27)
Homo sapiens, Comparative Toxicogenomics Database, MeSH C039175

- [Air Pollutants results in increased abundance of [Acrolein co-treated with methacrylaldehyde co-treated with alpha-pinene co-treated with Ozone]] which results in increased oxidation of SNRPC mRNA (PMID 32699268)
- [Acrolein co-treated with methacrylaldehyde co-treated with alpha-pinene co-treated with Ozone] results in increased expression of SNRPD2 mRNA (PMID 32699268)
- [Air Pollutants results in increased abundance of [Acrolein co-treated with methacrylaldehyde co-treated with alpha-pinene co-treated with Ozone]] which results in increased expression of SNRPD2 mRNA (PMID 32699268)
- [Acrolein co-treated with methacrylaldehyde co-treated with alpha-pinene co-treated with Ozone] results in increased expression of SNU13 mRNA (PMID 32699268)
- [Air Pollutants results in increased abundance of [Acrolein co-treated with methacrylaldehyde co-treated with alpha-pinene co-treated with Ozone]] which results in increased expression of SNU13 mRNA (PMID 32699268)
- [Acrolein co-treated with methacrylaldehyde co-treated with alpha-pinene co-treated with Ozone] results in increased expression of SNX18 mRNA (PMID 32699268)
- [Air Pollutants results in increased abundance of [Acrolein co-treated with methacrylaldehyde co-treated with alpha-pinene co-treated with Ozone]] which results in increased expression of SNX18 mRNA (PMID 32699268)
- [Acrolein co-treated with methacrylaldehyde co-treated with alpha-pinene co-treated with Ozone] results in decreased expression of SNX3 mRNA (PMID 32699268)
- [Air Pollutants results in increased abundance of [Acrolein co-treated with methacrylaldehyde co-treated with alpha-pinene co-treated with Ozone]] which results in decreased expression of SNX3 mRNA (PMID 32699268)
- [Acrolein co-treated with methacrylaldehyde co-treated with alpha-pinene co-treated with Ozone] results in increased oxidation of SNX4 mRNA (PMID 32699268)
- [Air Pollutants results in increased abundance of [Acrolein co-treated with methacrylaldehyde co-treated with alpha-pinene co-treated with Ozone]] which results in increased oxidation of SNX4 mRNA (PMID 32699268)
- [Acrolein co-treated with methacrylaldehyde co-treated with alpha-pinene co-treated with Ozone] results in increased expression of SNX5 mRNA (PMID 32699268)
- [Acrolein co-treated with methacrylaldehyde co-treated with Ozone] results in increased expression of SNX5 mRNA (PMID 32845096)
- [Air Pollutants results in increased abundance of [Acrolein co-treated with methacrylaldehyde co-treated with alpha-pinene co-treated with Ozone]] which results in increased expression of SNX5 mRNA (PMID 32699268)
- [Acrolein co-treated with methacrylaldehyde co-treated with alpha-pinene co-treated with Ozone] results in increased expression of SNX8 mRNA (PMID 32699268)
- [Air Pollutants results in increased abundance of [Acrolein co-treated with methacrylaldehyde co-treated with alpha-pinene co-treated with Ozone]] which results in increased expression of SNX8 mRNA (PMID 32699268)
- [Acrolein co-treated with methacrylaldehyde co-treated with alpha-pinene co-treated with Ozone] results in increased oxidation of SOAT1 mRNA (PMID 32699268)
- [Air Pollutants results in increased abundance of [Acrolein co-treated with methacrylaldehyde co-treated with alpha-pinene co-treated with Ozone]] which results in increased oxidation of SOAT1 mRNA (PMID 32699268)
- [Acrolein co-treated with methacrylaldehyde co-treated with alpha-pinene co-treated with Ozone] results in increased oxidation of SOCS4 mRNA (PMID 32699268)
- [Air Pollutants results in increased abundance of [Acrolein co-treated with methacrylaldehyde co-treated with alpha-pinene co-treated with Ozone]] which results in increased oxidation of SOCS4 mRNA (PMID 32699268)
- [Acrolein co-treated with methacrylaldehyde co-treated with alpha-pinene co-treated with Ozone] results in increased oxidation of SOCS6 mRNA (PMID 32699268)
- [Air Pollutants results in increased abundance of [Acrolein co-treated with methacrylaldehyde co-treated with alpha-pinene co-treated with Ozone]] which results in increased oxidation of SOCS6 mRNA (PMID 32699268)
- [Acrolein co-treated with methacrylaldehyde co-treated with alpha-pinene co-treated with Ozone] results in decreased expression of SOD2 mRNA (PMID 32699268)
- [Acrolein co-treated with methacrylaldehyde co-treated with Ozone] results in decreased expression of SOD2 mRNA (PMID 32845096)
- [Air Pollutants results in increased abundance of [Acrolein co-treated with methacrylaldehyde co-treated with alpha-pinene co-treated with Ozone]] which results in decreased expression of SOD2 mRNA (PMID 32699268)
- [Acrolein co-treated with methacrylaldehyde co-treated with alpha-pinene co-treated with Ozone] results in increased expression of SORBS2 mRNA (PMID 32699268)
- [Air Pollutants results in increased abundance of [Acrolein co-treated with methacrylaldehyde co-treated with alpha-pinene co-treated with Ozone]] which results in increased expression of SORBS2 mRNA (PMID 32699268)
- [Acrolein co-treated with methacrylaldehyde co-treated with alpha-pinene co-treated with Ozone] results in decreased expression of SOWAHC mRNA (PMID 32699268)
- [Air Pollutants results in increased abundance of [Acrolein co-treated with methacrylaldehyde co-treated with alpha-pinene co-treated with Ozone]] which results in decreased expression of SOWAHC mRNA (PMID 32699268)
- [Acrolein co-treated with methacrylaldehyde co-treated with alpha-pinene co-treated with Ozone] results in increased oxidation of SPAG9 mRNA (PMID 32699268)
- [Acrolein co-treated with methacrylaldehyde co-treated with Ozone] results in increased oxidation of SPAG9 mRNA (PMID 32845096)
- [Air Pollutants results in increased abundance of [Acrolein co-treated with methacrylaldehyde co-treated with alpha-pinene co-treated with Ozone]] which results in increased oxidation of SPAG9 mRNA (PMID 32699268)
- [Acrolein co-treated with methacrylaldehyde co-treated with alpha-pinene co-treated with Ozone] results in increased oxidation of SPATA20 mRNA (PMID 32699268)
- [Air Pollutants results in increased abundance of [Acrolein co-treated with methacrylaldehyde co-treated with alpha-pinene co-treated with Ozone]] which results in increased oxidation of SPATA20 mRNA (PMID 32699268)
- [Acrolein co-treated with methacrylaldehyde co-treated with Ozone] results in increased oxidation of SPATA5L1 mRNA (PMID 32845096)
- [Acrolein co-treated with methacrylaldehyde co-treated with alpha-pinene co-treated with Ozone] results in increased expression of SPDYE2 mRNA (PMID 32699268)
- [Air Pollutants results in increased abundance of [Acrolein co-treated with methacrylaldehyde co-treated with alpha-pinene co-treated with Ozone]] which results in increased expression of SPDYE2 mRNA (PMID 32699268)
- [Acrolein co-treated with methacrylaldehyde co-treated with alpha-pinene co-treated with Ozone] results in decreased expression of SPG11 mRNA (PMID 32699268)
- [Air Pollutants results in increased abundance of [Acrolein co-treated with methacrylaldehyde co-treated with alpha-pinene co-treated with Ozone]] which results in decreased expression of SPG11 mRNA (PMID 32699268)
- [Acrolein co-treated with methacrylaldehyde co-treated with alpha-pinene co-treated with Ozone] affects the expression of and affects the oxidation of SPG7 mRNA (PMID 32699268)
- [Air Pollutants results in increased abundance of [Acrolein co-treated with methacrylaldehyde co-treated with alpha-pinene co-treated with Ozone]] which affects the expression of and affects the oxidation of SPG7 mRNA (PMID 32699268)
- [Acrolein co-treated with methacrylaldehyde co-treated with alpha-pinene co-treated with Ozone] results in increased oxidation of SPIDR mRNA (PMID 32699268)
- [Air Pollutants results in increased abundance of [Acrolein co-treated with methacrylaldehyde co-treated with alpha-pinene co-treated with Ozone]] which results in increased oxidation of SPIDR mRNA (PMID 32699268)
- [Acrolein co-treated with methacrylaldehyde co-treated with alpha-pinene co-treated with Ozone] results in increased oxidation of SPIN1 mRNA (PMID 32699268)
- [Air Pollutants results in increased abundance of [Acrolein co-treated with methacrylaldehyde co-treated with alpha-pinene co-treated with Ozone]] which results in increased oxidation of SPIN1 mRNA (PMID 32699268)
- [Acrolein co-treated with methacrylaldehyde co-treated with alpha-pinene co-treated with Ozone] results in increased oxidation of SPOP mRNA (PMID 32699268)
- [Air Pollutants results in increased abundance of [Acrolein co-treated with methacrylaldehyde co-treated with alpha-pinene co-treated with Ozone]] which results in increased oxidation of SPOP mRNA (PMID 32699268)
- [Acrolein co-treated with methacrylaldehyde co-treated with alpha-pinene co-treated with Ozone] results in decreased expression of SPRY4 mRNA (PMID 32699268)
- [Air Pollutants results in increased abundance of [Acrolein co-treated with methacrylaldehyde co-treated with alpha-pinene co-treated with Ozone]] which results in decreased expression of SPRY4 mRNA (PMID 32699268)
- [Acrolein co-treated with methacrylaldehyde co-treated with alpha-pinene co-treated with Ozone] results in increased oxidation of SPRYD3 mRNA (PMID 32699268)
- [Air Pollutants results in increased abundance of [Acrolein co-treated with methacrylaldehyde co-treated with alpha-pinene co-treated with Ozone]] which results in increased oxidation of SPRYD3 mRNA (PMID 32699268)
- [Acrolein co-treated with methacrylaldehyde co-treated with alpha-pinene co-treated with Ozone] results in increased oxidation of SPSB3 mRNA (PMID 32699268)
- [Air Pollutants results in increased abundance of [Acrolein co-treated with methacrylaldehyde co-treated with alpha-pinene co-treated with Ozone]] which results in increased oxidation of SPSB3 mRNA (PMID 32699268)
- [Acrolein co-treated with methacrylaldehyde co-treated with alpha-pinene co-treated with Ozone] results in increased oxidation of SPTAN1 mRNA (PMID 32699268)
- [Air Pollutants results in increased abundance of [Acrolein co-treated with methacrylaldehyde co-treated with alpha-pinene co-treated with Ozone]] which results in increased oxidation of SPTAN1 mRNA (PMID 32699268)
- [Acrolein co-treated with methacrylaldehyde co-treated with alpha-pinene co-treated with Ozone] results in decreased expression of SPTBN1 mRNA (PMID 32699268)
- [Air Pollutants results in increased abundance of [Acrolein co-treated with methacrylaldehyde co-treated with alpha-pinene co-treated with Ozone]] which results in decreased expression of SPTBN1 mRNA (PMID 32699268)
- [Acrolein co-treated with methacrylaldehyde co-treated with alpha-pinene co-treated with Ozone] results in increased expression of SPX mRNA (PMID 32699268)
- [Air Pollutants results in increased abundance of [Acrolein co-treated with methacrylaldehyde co-treated with alpha-pinene co-treated with Ozone]] which results in increased expression of SPX mRNA (PMID 32699268)
- [Acrolein co-treated with methacrylaldehyde co-treated with alpha-pinene co-treated with Ozone] results in increased expression of SQSTM1 mRNA (PMID 32699268)
- [Air Pollutants results in increased abundance of [Acrolein co-treated with methacrylaldehyde co-treated with alpha-pinene co-treated with Ozone]] which results in increased expression of SQSTM1 mRNA (PMID 32699268)
- [Acrolein co-treated with methacrylaldehyde co-treated with alpha-pinene co-treated with Ozone] results in increased oxidation of SRA1 mRNA (PMID 32699268)
- [Air Pollutants results in increased abundance of [Acrolein co-treated with methacrylaldehyde co-treated with alpha-pinene co-treated with Ozone]] which results in increased oxidation of SRA1 mRNA (PMID 32699268)
- [Acrolein co-treated with methacrylaldehyde co-treated with alpha-pinene co-treated with Ozone] results in increased oxidation of SRC mRNA (PMID 32699268)
- [Acrolein co-treated with methacrylaldehyde co-treated with Ozone] results in increased expression of SRC mRNA (PMID 32845096)
- [Air Pollutants results in increased abundance of [Acrolein co-treated with methacrylaldehyde co-treated with alpha-pinene co-treated with Ozone]] which results in increased oxidation of SRC mRNA (PMID 32699268)
- [Acrolein co-treated with methacrylaldehyde co-treated with alpha-pinene co-treated with Ozone] results in decreased expression of SRCAP mRNA (PMID 32699268)
- [Air Pollutants results in increased abundance of [Acrolein co-treated with methacrylaldehyde co-treated with alpha-pinene co-treated with Ozone]] which results in decreased expression of SRCAP mRNA (PMID 32699268)
- [Acrolein co-treated with methacrylaldehyde co-treated with alpha-pinene co-treated with Ozone] results in increased expression of SREBF1 mRNA (PMID 32699268)
- [Acrolein co-treated with methacrylaldehyde co-treated with Ozone] results in increased expression of SREBF1 mRNA (PMID 32845096)
- [Air Pollutants results in increased abundance of [Acrolein co-treated with methacrylaldehyde co-treated with alpha-pinene co-treated with Ozone]] which results in increased expression of SREBF1 mRNA (PMID 32699268)
- [Acrolein co-treated with methacrylaldehyde co-treated with alpha-pinene co-treated with Ozone] results in increased expression of SREBF2 mRNA (PMID 32699268)
- [Air Pollutants results in increased abundance of [Acrolein co-treated with methacrylaldehyde co-treated with alpha-pinene co-treated with Ozone]] which results in increased expression of SREBF2 mRNA (PMID 32699268)
- [Acrolein co-treated with methacrylaldehyde co-treated with alpha-pinene co-treated with Ozone] results in decreased expression of and results in increased oxidation of SREK1 mRNA (PMID 32699268)
- [Acrolein co-treated with methacrylaldehyde co-treated with Ozone] results in increased oxidation of SREK1 mRNA (PMID 32845096)
- [Air Pollutants results in increased abundance of [Acrolein co-treated with methacrylaldehyde co-treated with alpha-pinene co-treated with Ozone]] which results in decreased expression of and results in increased oxidation of SREK1 mRNA (PMID 32699268)
- [Acrolein co-treated with methacrylaldehyde co-treated with alpha-pinene co-treated with Ozone] results in decreased expression of SRGAP2 mRNA (PMID 32699268)
- [Air Pollutants results in increased abundance of [Acrolein co-treated with methacrylaldehyde co-treated with alpha-pinene co-treated with Ozone]] which results in decreased expression of SRGAP2 mRNA (PMID 32699268)
- [Acrolein co-treated with methacrylaldehyde co-treated with alpha-pinene co-treated with Ozone] results in decreased expression of SRGAP2C mRNA (PMID 32699268)
- [Air Pollutants results in increased abundance of [Acrolein co-treated with methacrylaldehyde co-treated with alpha-pinene co-treated with Ozone]] which results in decreased expression of SRGAP2C mRNA (PMID 32699268)
- [Acrolein co-treated with methacrylaldehyde co-treated with alpha-pinene co-treated with Ozone] results in increased oxidation of SRP72 mRNA (PMID 32699268)
- [Air Pollutants results in increased abundance of [Acrolein co-treated with methacrylaldehyde co-treated with alpha-pinene co-treated with Ozone]] which results in increased oxidation of SRP72 mRNA (PMID 32699268)
- [Acrolein co-treated with methacrylaldehyde co-treated with alpha-pinene co-treated with Ozone] results in decreased expression of and results in increased oxidation of SRPK1 mRNA (PMID 32699268)
- [Air Pollutants results in increased abundance of [Acrolein co-treated with methacrylaldehyde co-treated with alpha-pinene co-treated with Ozone]] which results in decreased expression of and results in increased oxidation of SRPK1 mRNA (PMID 32699268)
- [Acrolein co-treated with methacrylaldehyde co-treated with Ozone] results in increased expression of SRPRA mRNA (PMID 32845096)
- [Acrolein co-treated with methacrylaldehyde co-treated with alpha-pinene co-treated with Ozone] results in decreased expression of and results in increased oxidation of SRRM1 mRNA (PMID 32699268)
- [Air Pollutants results in increased abundance of [Acrolein co-treated with methacrylaldehyde co-treated with alpha-pinene co-treated with Ozone]] which results in decreased expression of and results in increased oxidation of SRRM1 mRNA (PMID 32699268)
- [Acrolein co-treated with methacrylaldehyde co-treated with alpha-pinene co-treated with Ozone] results in increased oxidation of SRSF1 mRNA (PMID 32699268)
- [Air Pollutants results in increased abundance of [Acrolein co-treated with methacrylaldehyde co-treated with alpha-pinene co-treated with Ozone]] which results in increased oxidation of SRSF1 mRNA (PMID 32699268)
- [Acrolein co-treated with methacrylaldehyde co-treated with alpha-pinene co-treated with Ozone] results in increased expression of SRSF10 mRNA (PMID 32699268)
- [Air Pollutants results in increased abundance of [Acrolein co-treated with methacrylaldehyde co-treated with alpha-pinene co-treated with Ozone]] which results in increased expression of SRSF10 mRNA (PMID 32699268)
- [Acrolein co-treated with methacrylaldehyde co-treated with alpha-pinene co-treated with Ozone] results in increased expression of SRSF2 mRNA (PMID 32699268)
- [Air Pollutants results in increased abundance of [Acrolein co-treated with methacrylaldehyde co-treated with alpha-pinene co-treated with Ozone]] which results in increased expression of SRSF2 mRNA (PMID 32699268)
- [Acrolein co-treated with methacrylaldehyde co-treated with alpha-pinene co-treated with Ozone] affects the expression of SRSF5 mRNA (PMID 32699268)
- [Air Pollutants results in increased abundance of [Acrolein co-treated with methacrylaldehyde co-treated with alpha-pinene co-treated with Ozone]] which affects the expression of SRSF5 mRNA (PMID 32699268)
- [Acrolein co-treated with methacrylaldehyde co-treated with alpha-pinene co-treated with Ozone] results in decreased expression of SSR1 mRNA (PMID 32699268)
- [Air Pollutants results in increased abundance of [Acrolein co-treated with methacrylaldehyde co-treated with alpha-pinene co-treated with Ozone]] which results in decreased expression of SSR1 mRNA (PMID 32699268)
- [Acrolein co-treated with methacrylaldehyde co-treated with alpha-pinene co-treated with Ozone] results in increased oxidation of SSR2 mRNA (PMID 32699268)
- [Air Pollutants results in increased abundance of [Acrolein co-treated with methacrylaldehyde co-treated with alpha-pinene co-treated with Ozone]] which results in increased oxidation of SSR2 mRNA (PMID 32699268)
- [Acrolein co-treated with methacrylaldehyde co-treated with alpha-pinene co-treated with Ozone] results in increased oxidation of ST13 mRNA (PMID 32699268)
- [Air Pollutants results in increased abundance of [Acrolein co-treated with methacrylaldehyde co-treated with alpha-pinene co-treated with Ozone]] which results in increased oxidation of ST13 mRNA (PMID 32699268)
- [Acrolein co-treated with methacrylaldehyde co-treated with alpha-pinene co-treated with Ozone] results in increased expression of ST3GAL3 mRNA (PMID 32699268)
- [Air Pollutants results in increased abundance of [Acrolein co-treated with methacrylaldehyde co-treated with alpha-pinene co-treated with Ozone]] which results in increased expression of ST3GAL3 mRNA (PMID 32699268)
- [Acrolein co-treated with methacrylaldehyde co-treated with alpha-pinene co-treated with Ozone] results in decreased expression of ST3GAL5 mRNA (PMID 32699268)
- [Air Pollutants results in increased abundance of [Acrolein co-treated with methacrylaldehyde co-treated with alpha-pinene co-treated with Ozone]] which results in decreased expression of ST3GAL5 mRNA (PMID 32699268)
- [Acrolein co-treated with methacrylaldehyde co-treated with alpha-pinene co-treated with Ozone] results in increased expression of ST6GALNAC1 mRNA (PMID 32699268)
- [Air Pollutants results in increased abundance of [Acrolein co-treated with methacrylaldehyde co-treated with alpha-pinene co-treated with Ozone]] which results in increased expression of ST6GALNAC1 mRNA (PMID 32699268)
- [Acrolein co-treated with methacrylaldehyde co-treated with alpha-pinene co-treated with Ozone] results in increased expression of ST7 mRNA (PMID 32699268)
- [Air Pollutants results in increased abundance of [Acrolein co-treated with methacrylaldehyde co-treated with alpha-pinene co-treated with Ozone]] which results in increased expression of ST7 mRNA (PMID 32699268)
- [Acrolein co-treated with methacrylaldehyde co-treated with alpha-pinene co-treated with Ozone] results in increased expression of ST7L mRNA (PMID 32699268)
- [Air Pollutants results in increased abundance of [Acrolein co-treated with methacrylaldehyde co-treated with alpha-pinene co-treated with Ozone]] which results in increased expression of ST7L mRNA (PMID 32699268)
- [Acrolein co-treated with methacrylaldehyde co-treated with alpha-pinene co-treated with Ozone] results in decreased expression of and results in increased oxidation of STAG2 mRNA (PMID 32699268)
- [Acrolein co-treated with methacrylaldehyde co-treated with Ozone] results in decreased expression of and results in increased oxidation of STAG2 mRNA (PMID 32845096)
- [Air Pollutants results in increased abundance of [Acrolein co-treated with methacrylaldehyde co-treated with alpha-pinene co-treated with Ozone]] which results in decreased expression of and results in increased oxidation of STAG2 mRNA (PMID 32699268)
- [Acrolein co-treated with methacrylaldehyde co-treated with Ozone] results in increased oxidation of STAMBP mRNA (PMID 32845096)
- [Acrolein co-treated with methacrylaldehyde co-treated with alpha-pinene co-treated with Ozone] results in decreased expression of STAT1 mRNA (PMID 32699268)
- [Air Pollutants results in increased abundance of [Acrolein co-treated with methacrylaldehyde co-treated with alpha-pinene co-treated with Ozone]] which results in decreased expression of STAT1 mRNA (PMID 32699268)
- [Acrolein co-treated with methacrylaldehyde co-treated with alpha-pinene co-treated with Ozone] results in increased oxidation of STAT6 mRNA (PMID 32699268)
- [Air Pollutants results in increased abundance of [Acrolein co-treated with methacrylaldehyde co-treated with alpha-pinene co-treated with Ozone]] which results in increased oxidation of STAT6 mRNA (PMID 32699268)
- [Acrolein co-treated with methacrylaldehyde co-treated with alpha-pinene co-treated with Ozone] results in decreased expression of STAU2 mRNA (PMID 32699268)
- [Acrolein co-treated with methacrylaldehyde co-treated with Ozone] results in decreased expression of STAU2 mRNA (PMID 32845096)
- [Air Pollutants results in increased abundance of [Acrolein co-treated with methacrylaldehyde co-treated with alpha-pinene co-treated with Ozone]] which results in decreased expression of STAU2 mRNA (PMID 32699268)
- [Acrolein co-treated with methacrylaldehyde co-treated with alpha-pinene co-treated with Ozone] results in increased oxidation of STIM1 mRNA (PMID 32699268)
- [Acrolein co-treated with methacrylaldehyde co-treated with Ozone] results in increased oxidation of STIM1 mRNA (PMID 32845096)
- [Air Pollutants results in increased abundance of [Acrolein co-treated with methacrylaldehyde co-treated with alpha-pinene co-treated with Ozone]] which results in increased oxidation of STIM1 mRNA (PMID 32699268)
- [Acrolein co-treated with methacrylaldehyde co-treated with alpha-pinene co-treated with Ozone] results in increased oxidation of STK11IP mRNA (PMID 32699268)
- [Air Pollutants results in increased abundance of [Acrolein co-treated with methacrylaldehyde co-treated with alpha-pinene co-treated with Ozone]] which results in increased oxidation of STK11IP mRNA (PMID 32699268)
- [Acrolein co-treated with methacrylaldehyde co-treated with alpha-pinene co-treated with Ozone] results in increased oxidation of STK16 mRNA (PMID 32699268)
- [Air Pollutants results in increased abundance of [Acrolein co-treated with methacrylaldehyde co-treated with alpha-pinene co-treated with Ozone]] which results in increased oxidation of STK16 mRNA (PMID 32699268)
- [Acrolein co-treated with methacrylaldehyde co-treated with alpha-pinene co-treated with Ozone] results in increased expression of STK33 mRNA (PMID 32699268)
- [Air Pollutants results in increased abundance of [Acrolein co-treated with methacrylaldehyde co-treated with alpha-pinene co-treated with Ozone]] which results in increased expression of STK33 mRNA (PMID 32699268)
- [Acrolein co-treated with methacrylaldehyde co-treated with Ozone] results in increased oxidation of STK4 mRNA (PMID 32845096)
- [Acrolein co-treated with methacrylaldehyde co-treated with Ozone] results in increased oxidation of STON2 mRNA (PMID 32845096)
- [Acrolein co-treated with methacrylaldehyde co-treated with alpha-pinene co-treated with Ozone] results in increased expression of and results in increased oxidation of STRADA mRNA (PMID 32699268)
- [Acrolein co-treated with methacrylaldehyde co-treated with Ozone] results in increased expression of STRADA mRNA (PMID 32845096)
- [Air Pollutants results in increased abundance of [Acrolein co-treated with methacrylaldehyde co-treated with alpha-pinene co-treated with Ozone]] which results in increased expression of and results in increased oxidation of STRADA mRNA (PMID 32699268)
- [Acrolein co-treated with methacrylaldehyde co-treated with Ozone] results in decreased expression of STRN4 mRNA (PMID 32845096)
- [Acrolein co-treated with methacrylaldehyde co-treated with alpha-pinene co-treated with Ozone] results in increased expression of STX16 mRNA (PMID 32699268)
- [Air Pollutants results in increased abundance of [Acrolein co-treated with methacrylaldehyde co-treated with alpha-pinene co-treated with Ozone]] which results in increased expression of STX16 mRNA (PMID 32699268)
- [Acrolein co-treated with methacrylaldehyde co-treated with alpha-pinene co-treated with Ozone] results in increased expression of STX1A mRNA (PMID 32699268)
- [Air Pollutants results in increased abundance of [Acrolein co-treated with methacrylaldehyde co-treated with alpha-pinene co-treated with Ozone]] which results in increased expression of STX1A mRNA (PMID 32699268)
- [Acrolein co-treated with methacrylaldehyde co-treated with Ozone] results in decreased expression of STX3 mRNA (PMID 32845096)
- [Acrolein co-treated with methacrylaldehyde co-treated with alpha-pinene co-treated with Ozone] results in increased oxidation of STXBP2 mRNA (PMID 32699268)
- [Air Pollutants results in increased abundance of [Acrolein co-treated with methacrylaldehyde co-treated with alpha-pinene co-treated with Ozone]] which results in increased oxidation of STXBP2 mRNA (PMID 32699268)
- [Acrolein co-treated with methacrylaldehyde co-treated with alpha-pinene co-treated with Ozone] results in increased oxidation of SUCLA2 mRNA (PMID 32699268)
- [Air Pollutants results in increased abundance of [Acrolein co-treated with methacrylaldehyde co-treated with alpha-pinene co-treated with Ozone]] which results in increased oxidation of SUCLA2 mRNA (PMID 32699268)
- [Acrolein co-treated with methacrylaldehyde co-treated with alpha-pinene co-treated with Ozone] results in increased oxidation of SUCLG2 mRNA (PMID 32699268)
- [Air Pollutants results in increased abundance of [Acrolein co-treated with methacrylaldehyde co-treated with alpha-pinene co-treated with Ozone]] which results in increased oxidation of SUCLG2 mRNA (PMID 32699268)
- [Acrolein co-treated with methacrylaldehyde co-treated with alpha-pinene co-treated with Ozone] results in increased expression of SUGP2 mRNA (PMID 32699268)
- [Air Pollutants results in increased abundance of [Acrolein co-treated with methacrylaldehyde co-treated with alpha-pinene co-treated with Ozone]] which results in increased expression of SUGP2 mRNA (PMID 32699268)
- [Acrolein co-treated with methacrylaldehyde co-treated with Ozone] results in increased oxidation of SUMF2 mRNA (PMID 32845096)
- [Acrolein co-treated with methacrylaldehyde co-treated with alpha-pinene co-treated with Ozone] results in increased oxidation of SUMO1 mRNA (PMID 32699268)
- [Air Pollutants results in increased abundance of [Acrolein co-treated with methacrylaldehyde co-treated with alpha-pinene co-treated with Ozone]] which results in increased oxidation of SUMO1 mRNA (PMID 32699268)
- [Acrolein co-treated with methacrylaldehyde co-treated with alpha-pinene co-treated with Ozone] results in decreased expression of SUN1 mRNA (PMID 32699268)
- [Air Pollutants results in increased abundance of [Acrolein co-treated with methacrylaldehyde co-treated with alpha-pinene co-treated with Ozone]] which results in decreased expression of SUN1 mRNA (PMID 32699268)
- [Acrolein co-treated with methacrylaldehyde co-treated with alpha-pinene co-treated with Ozone] results in increased expression of SUPT20H mRNA (PMID 32699268)
- [Air Pollutants results in increased abundance of [Acrolein co-treated with methacrylaldehyde co-treated with alpha-pinene co-treated with Ozone]] which results in increased expression of SUPT20H mRNA (PMID 32699268)
- [Acrolein co-treated with methacrylaldehyde co-treated with alpha-pinene co-treated with Ozone] results in decreased expression of SVEP1 mRNA (PMID 32699268)
